Scheme for the STATc activation pathways
Two Dictyostelium tyrosine kinase–like kinases function in parallel, stress-induced STAT activation pathways. Tsuyoshi Araki, et al. Mol Biol Cell. 2014 Oct 15;25(20):3222-3233. PMC4196871, F1

Scheme for the STATc activation pathways. STATc activation scheme that involves coordinated stress regulation over the phosphatase (PTP3) and the kinase arms (two TKLs; Pyk2 and Pyk3). The calcium/second messenger pathway and the serine/threonine group TKL kinase, Phg2, are involved in PTP3 regulation. The hyperosmotic stress-induced intracellular cGMP increase and the cGMP-binding protein, GbpC, are suggested to affect Pyk2 and Pyk3 activities in the STATc stress response.

Possible Homo sapiens genes, matched automatically to the figure's text: PTK2B, SLC25A3, REG1A, PTPRU, ZNF135
